1-octadecanoyl-sn-glycero-3-phosphate + (4Z,7Z,10Z,13Z,16Z,19Z)-docosahexaenoyl-CoA = 1-octadecanoyl-2-(4Z,7Z,10Z,13Z,16Z,19Z-docosahexaenoyl)-sn-glycero-3-phosphate + CoA
Rhea reaction RHEA:55308

Participants:
- 1-octadecanoyl-sn-glycero-3-phosphate [1-stearoyl-sn-glycero-3-phosphate(2−)]: CHEBI:74565; formula C21H41O7P, charge -2; SMILES CCCCCCCCCCCCCCCCCC(=O)OC[C@@H](O)COP(=O)([O-])[O-]
- (4Z,7Z,10Z,13Z,16Z,19Z)-docosahexaenoyl-CoA [(4Z,7Z,10Z,13Z,16Z,19Z)-docosahexaenoyl-CoA(4−)]: CHEBI:74298; formula C43H62N7O17P3S, charge -4; SMILES CC/C=C\C/C=C\C/C=C\C/C=C\C/C=C\C/C=C\CCC(=O)SCCNC(=O)CCNC(=O)[C@H](O)C(C)(C)COP(=O)([O-])OP(=O)([O-])OC[C@H]1O[C@@H](n2cnc3c(N)ncnc32)[C@H](O)[C@@H]1OP(=O)([O-])[O-]
- 1-octadecanoyl-2-(4Z,7Z,10Z,13Z,16Z,19Z-docosahexaenoyl)-sn-glycero-3-phosphate [1-stearoyl-2-(4Z,7Z,10Z,13Z,16Z,19Z)-docosahexaenoyl-sn-glycero-3-phosphate(2−)]: CHEBI:77130; formula C43H71O8P, charge -2; SMILES CC/C=C\C/C=C\C/C=C\C/C=C\C/C=C\C/C=C\CCC(=O)O[C@H](COC(=O)CCCCCCCCCCCCCCCCC)COP(=O)([O-])[O-]
- CoA [coenzyme A(4−)]: CHEBI:57287; formula C21H32N7O16P3S, charge -4; SMILES CC(C)(COP(=O)([O-])OP(=O)([O-])OC[C@H]1O[C@@H](n2cnc3c(N)ncnc32)[C@H](O)[C@@H]1OP(=O)([O-])[O-])[C@@H](O)C(=O)NCCC(=O)NCCS
Reaction SMILES (left to right): CCCCCCCCCCCCCCCCCC(=O)OC[C@@H](O)COP(=O)([O-])[O-].CC/C=C\C/C=C\C/C=C\C/C=C\C/C=C\C/C=C\CCC(=O)SCCNC(=O)CCNC(=O)[C@H](O)C(C)(C)COP(=O)([O-])OP(=O)([O-])OC[C@H]1O[C@@H](N2C=NC3=C2N=CN=C3N)[C@H](O)[C@@H]1OP(=O)([O-])[O-]>>CC/C=C\C/C=C\C/C=C\C/C=C\C/C=C\C/C=C\CCC(=O)O[C@H](COC(=O)CCCCCCCCCCCCCCCCC)COP(=O)([O-])[O-].CC(C)(COP(=O)([O-])OP(=O)([O-])OC[C@H]1O[C@@H](N2C=NC3=C2N=CN=C3N)[C@H](O)[C@@H]1OP(=O)([O-])[O-])[C@@H](O)C(=O)NCCC(=O)NCCS
Status: approved, chemically balanced.

Enzymes curated in Swiss-Prot (6 proteins, 6 organisms):
- Mus musculus (Mouse): Agpat4, 1-acyl-sn-glycerol-3-phosphate acyltransferase delta (Q8K4X7; physiological direction left-to-right; experimental; PMID:24333445)
- Bos taurus (Bovine): AGPAT4, 1-acyl-sn-glycerol-3-phosphate acyltransferase delta (Q5E9R2; physiological direction left-to-right; by similarity)
- Homo sapiens (Human): AGPAT4, 1-acyl-sn-glycerol-3-phosphate acyltransferase delta (Q9NRZ5; physiological direction left-to-right; by similarity)
- Macaca fascicularis (Crab-eating macaque) (Cynomolgus monkey): AGPAT4, 1-acyl-sn-glycerol-3-phosphate acyltransferase delta (Q4R581; physiological direction left-to-right; by similarity)
- Pongo abelii (Sumatran orangutan) (Pongo pygmaeus abelii): AGPAT4, 1-acyl-sn-glycerol-3-phosphate acyltransferase delta (Q5R757; physiological direction left-to-right; by similarity)
- Rattus norvegicus (Rat): Agpat4, 1-acyl-sn-glycerol-3-phosphate acyltransferase delta (Q924S1; physiological direction left-to-right; by similarity)

Literature: PMID:24333445
